L-serine biosynthesis in Parabacteroides distasonis (strain ATCC 8503 / DSM 20701 / CIP 104284 / JCM 5825 / NCTC 11152)

Class: Amino-acid biosynthesis

Sub-pathway: L-serine from 3-phospho-D-glycerate
Step 2 of 3: Phosphoserine aminotransferase, gene serC (BDI_0505), UniProt A6L9B7, EC 2.6.1.52
  O-phospho-L-serine + 2-oxoglutarate = 3-phosphooxypyruvate + L-glutamate [RHEA:14329]
  4-(phosphooxy)-L-threonine + 2-oxoglutarate = (R)-3-hydroxy-2-oxo-4-phosphooxybutanoate + L-glutamate [RHEA:16573]
  Cofactors: pyridoxal 5'-phosphate
  Location: Cytoplasm
  Function: Catalyzes the reversible conversion of 3-phosphohydroxypyruvate to phosphoserine and of 3-hydroxy-2-oxo-4-phosphonooxybutanoate to phosphohydroxythreonine.
  Evidence for the pathway: by sequence model
